# GORASP1 (golgi reassembly stacking protein 1)

Organism: Homo sapiens
Source: PhosphoSitePlus regulatory sites

Modified sites with a known effect (1):
- S189 phosphorylation: AAWGGEGsLGCGIGY | domain GRASP55_65 | function: molecular association, regulation; protein conformation | protein binding: GRASP65 (disrupted) | note: dimer formation inhibited- substitution  of  two  residues  Glu145  and  S189 rescued  dimer formation,  membrane tethering inhibited | PMID 22523075

Protein type: Vesicle
UniProt: Q9BQQ3
